Ighe (MGI:MGI:2685746)
Organism: Mus musculus
Type: Gene Ontology causal activity model

Annotated activities:
- Ighe has antigen binding; occurs in mast cell [direct assay: PMID 12817016]
- Ighe has antigen binding [direct assay: PMID 2527850]
- Ighe acts causally upstream of or within positive regulation of mast cell degranulation [direct assay: PMID 9000133]
- Ighe acts causally upstream of or within histamine secretion by mast cell (occurs in mast cell) [direct assay: PMID 12817016]
- Ighe acts causally upstream of or within positive regulation of JUN kinase activity (occurs in mast cell) [direct assay: PMID 9000133]
- Ighe acts causally upstream of or within positive regulation of peptidyl-tyrosine phosphorylation [direct assay: PMID 9000133]
- Ighe acts causally upstream of or within positive regulation of tumor necrosis factor production [direct assay: PMID 14764707]
- Ighe acts causally upstream of or within positive regulation of granulocyte macrophage colony-stimulating factor production [direct assay: PMID 9000133]
- Ighe acts causally upstream of or within positive regulation of MAP kinase activity (occurs in mast cell) [direct assay: PMID 9000133]
- Ighe acts causally upstream of or within immunoglobulin mediated immune response [direct assay: PMID 10395649]
- Ighe acts causally upstream of or within positive regulation of interleukin-6 production [direct assay: PMID 14764707]
- Ighe acts causally upstream of or within leukotriene biosynthetic process (occurs in mast cell) [direct assay: PMID 9000133]
- Ighe acts causally upstream of or within mast cell activation [direct assay: PMID 8552190]
- Ighe acts causally upstream of or within positive regulation of interleukin-3 production [direct assay: PMID 9000133]
- Ighe acts causally upstream of or within positive regulation of type I hypersensitivity [direct assay: PMID 8252632]
- Ighe acts causally upstream of or within humoral immune response mediated by circulating immunoglobulin [direct assay: PMID 8041705]
- Ighe acts causally upstream of or within serotonin secretion (occurs in mast cell) [direct assay: PMID 9000133]
- Ighe acts causally upstream of or within serotonin secretion [direct assay: PMID 8552190]
- Ighe acts causally upstream of or within positive regulation of immune response [direct assay: PMID 10395649]
- Ighe acts causally upstream of or within positive regulation of calcium-mediated signaling [direct assay: PMID 9000133]
Other statements:
- Ighe (located in extracellular region) [direct assay: PMID 17658279]
- Ighe (part of immunoglobulin complex, circulating (part of serum)) [direct assay: PMID 16275384]
- Ighe (part of immunoglobulin complex, circulating) [direct assay: PMID 8418208]